dATP + dTMP = dADP + dTDP
Rhea reaction RHEA:82683

Participants:
- dATP [dATP(4−)]: CHEBI:61404; formula C10H12N5O12P3, charge -4; SMILES Nc1ncnc2c1ncn2[C@H]1C[C@H](O)[C@@H](COP(=O)([O-])OP(=O)([O-])OP(=O)([O-])[O-])O1
- dTMP [dTMP(2−)]: CHEBI:63528; formula C10H13N2O8P, charge -2; SMILES Cc1cn([C@H]2C[C@H](O)[C@@H](COP(=O)([O-])[O-])O2)c(=O)[nH]c1=O
- dADP [dADP(3−)]: CHEBI:57667; formula C10H12N5O9P2, charge -3; SMILES Nc1ncnc2c1ncn2[C@H]1C[C@H](O)[C@@H](COP(=O)([O-])OP(=O)([O-])[O-])O1
- dTDP [dTDP(3−)]: CHEBI:58369; formula C10H13N2O11P2, charge -3; SMILES Cc1cn([C@H]2C[C@H](O)[C@@H](COP(=O)([O-])OP(=O)([O-])[O-])O2)c(=O)[nH]c1=O
Reaction SMILES (left to right): NC1=NC=NC2=C1N=CN2[C@H]1C[C@H](O)[C@@H](COP(=O)([O-])OP(=O)([O-])OP(=O)([O-])[O-])O1.CC1=CN([C@H]2C[C@H](O)[C@@H](COP(=O)([O-])[O-])O2)C(=O)NC1=O>>NC1=NC=NC2=C1N=CN2[C@H]1C[C@H](O)[C@@H](COP(=O)([O-])OP(=O)([O-])[O-])O1.CC1=CN([C@H]2C[C@H](O)[C@@H](COP(=O)([O-])OP(=O)([O-])[O-])O2)C(=O)NC1=O
Status: approved, chemically balanced.

Literature: PMID:38518117
